a 3-methylacetyl-(5R,7R,8R)-5,7,8-trihydroxynon-2-enoyl-[BryA polyketide synthase] (cpd48480) in ModelSEED biochemistry

formula C26H44N3O14PR2S, charge 0; SMILES *[NH2+][C@@H](COP(=O)([O-])OCC(C)(C)[C@@H](O)C(=O)NCCC(=O)NCCSC(=O)/C=C(\CC(=O)OC)C[C@H](O)C[C@@H](O)[C@@H](C)O)C(*)=O

MetaCyc 3-MAc-Tri-OH-Nonenoyl-BryA-PKS

Formed in:
- S-Adenosyl-L-methionine + a 3-acetyl-(5R,7R,8R)-5,7,8-trihydroxynon-2-enoyl-[BryA polyketide synthase] <=> S-Adenosyl-homocysteine + a 3-methylacetyl-(5R,7R,8R)-5,7,8-trihydroxynon-2-enoyl-[BryA polyketide synthase] (rxn58219)
Consumed in:
- a 3-methylacetyl-(5R,7R,8R)-5,7,8-trihydroxynon-2-enoyl-[BryA polyketide synthase] <=> a (3E,5S,7R,8R)-5,7,8-trihydroxy-3-(2-methoxy-2-oxoethylidene)nonanoyl-[BryA polyketide synthase] (rxn57598)